PLD1 (Phospholipase D1, Q13393), Homo sapiens

Lipid metabolism enzyme curated in SwissLipids (SLP:000000149). Curated reactions: 2.

- 1 1,2-diacyl-sn-glycero-3-phosphocholine + 1 ethanol => 1 1,2-diacyl-sn-glycero-3-phosphoethanol + 1 choline [RHEA:44869]
- 1,2-dihexadecanoyl-sn-glycero-3-phosphocholine + H2O => choline + H+ + 1,2-dihexadecanoyl-sn-glycero-3-phosphate [RHEA:44873]